Pathway: dUMP biosynthesis
Organism: Nitrosomonas europaea (strain ATCC 19718 / CIP 103999 / KCTC 2705 / NBRC 14298)

Class: Pyrimidine metabolism

Sub-pathway: dUMP from dCTP (dUTP route)
Step 1 of 2: dCTP deaminase, gene dcd (NE0623), UniProt Q820Q1, EC 3.5.4.13
  dCTP + H2O + H(+) = dUTP + NH4(+) [RHEA:22680]
  Function: Catalyzes the deamination of dCTP to dUTP.
  Evidence for the pathway: by sequence model
Step 2 of 2: Deoxyuridine 5'-triphosphate nucleotidohydrolase, gene dut (NE1462), UniProt Q82UM1, EC 3.6.1.23
  dUTP + H2O = dUMP + diphosphate + H(+) [RHEA:10248]
  Cofactors: Mg(2+)
  Function: This enzyme is involved in nucleotide metabolism: it produces dUMP, the immediate precursor of thymidine nucleotides and it decreases the intracellular concentration of dUTP so that uracil cannot be incorporated into DNA.
  Evidence for the pathway: by sequence model
